Category: ligand
Organism: Homo sapiens
Source: Ramilowski2015, mainclass

Members (639):
2, A2M, AANAT, ACE, ADAM10, ADAM12, ADAM15, ADAM17, ADAM2, ADAM23, ADAM28, ADAM9, ADCYAP1, ADIPOQ, ADM, ADM2, AFDN, AGRN, AGRP, AGT, AHSG, ALB, AMELX, AMELY, AMH, ANGPT1, ANGPT2, ANGPT4, ANGPTL1, ANGPTL3, ANOS1, ANXA1, APLN, APOB, APOD, APOE, APP, AREG, ARF1, ARTN, ASIP, AVP, AZGP1, B2M, BDNF, BGN, BMP10, BMP15, BMP2, BMP3
BMP4, BMP5, BMP6, BMP7, BST1, BTC, BTLA, C1QA, C1QB, C1QTNF1, C1QTNF5, C3, C4A, C4B, C4BPA, C5, CALCA, CALCB, CALR, CAMP, CCK, CCL1, CCL11, CCL13, CCL14, CCL15, CCL16, CCL17, CCL18, CCL19, CCL2, CCL20, CCL21, CCL22, CCL23, CCL24, CCL25, CCL26, CCL27, CCL28, CCL3, CCL3L1, CCL4, CCL5, CCL7, CCL8, CCN1, CCN2, CCN3, CD14
CD24, CD34, CD40LG, CD55, CD5L, CD70, CDH1, CEL, CFH, CGA, CGB8, CGN, CHAD, CLCF1, CNTF, CNTN2, CNTN4, COL11A1, COL14A1, COL18A1, COL1A1, COL1A2, COL2A1, COL3A1, COL4A1, COL4A2, COL4A3, COL4A4, COL4A5, COL4A6, COL5A1, COL5A2, COL5A3, COL8A1, COL9A1, COL9A2, COL9A3, COLQ, CORT, CP, CPAMD8, CRH, CRIPTO, CRP, CSF1, CSF2, CSF3, CSH1, CSH2, CSHL1
CTF1, CTHRC1, CUBN, CX3CL1, CXCL1, CXCL10, CXCL11, CXCL12, CXCL13, CXCL16, CXCL2, CXCL3, CXCL5, CXCL6, CXCL8, CXCL9, DCN, DEFB1, DEFB103B, DEFB4A, DHH, DKK1, DKK2, DLK1, DLK2, DLL1, DLL4, EBI3, EDA, EDIL3, EDN1, EDN2, EDN3, EFEMP1, EFEMP2, EFNA1, EFNA2, EFNA3, EFNA4, EFNA5, EFNB1, EFNB2, EFNB3, EGF, EPGN, EPO, EREG, EXOC3-AS1, F10, F11
F12, F13A1, F2, F7, F8, F9, FASLG, FAT4, FBLN1, FBLN2, FBN1, FCN2, FGA, FGB, FGF1, FGF10, FGF13, FGF16, FGF17, FGF18, FGF19, FGF2, FGF20, FGF21, FGF22, FGF23, FGF3, FGF4, FGF5, FGF6, FGF7, FGF8, FGF9, FGG, FGL1, FLT3LG, FN1, FSHB, GAL, GALP, GAS6, GAST, GCG, GDF11, GDF2, GDF5, GDF6, GDF7, GDF9, GDNF
GH1, GH2, GHRH, GHRL, GIP, GNAI2, GNAS, GNB3, GNRH1, GNRH2, GPC3, GPHA2, GPI, GRP, GSTP1, GUCA2A, GUCA2B, GZMB, HAS2, HBEGF, HCRT, HEBP1, HGF, HLA-A, HLA-B, HLA-C, HLA-E, HLA-G, HMGB1, HP, HRAS, HRG, HSP90AA1, HSPG2, IAPP, ICAM1, ICAM2, ICAM3, ICAM4, ICAM5, IFNA10, IFNA13, IFNA14, IFNA16, IFNA17, IFNA2, IFNA21, IFNA4, IFNA5, IFNA6
IFNA7, IFNA8, IFNB1, IFNG, IFNL1, IFNL2, IFNL3, IFNW1, IGF1, IGF2, IGFBP4, IGFL1, IGFL2, IGFL3, IHH, IL10, IL11, IL12A, IL12B, IL13, IL15, IL16, IL17A, IL17B, IL17F, IL18, IL19, IL1A, IL1B, IL1F10, IL1RN, IL2, IL20, IL21, IL22, IL23A, IL24, IL25, IL27, IL3, IL31, IL34, IL4, IL5, IL6, IL7, IL9, INHA, INHBA, INHBB
INHBC, INS, INSL3, INSL5, ITGB3BP, ITIH2, JAG1, JAG2, KISS1, KITLG, KLK3, KNG1, KRTAP4-12, L1CAM, LACRT, LAMA1, LAMA2, LAMA3, LAMA5, LAMB1, LAMB2, LAMC2, LCN1, LCN2, LEFTY2, LEP, LGALS3BP, LHB, LIF, LIN7C, LIPC, LIPH, LPA, LPL, LRP1B, LRPAP1, LTA, LTB, LTBP1, LTBP3, LTF, LY86, MADCAM1, MATN1, MBL2, MDK, MEPE, MFAP2, MFAP5, MFGE8
MFNG, MIA, MLN, MMP1, MMP12, MMP13, MMP2, MMP7, MMP9, MST1, MSTN, MUC2, MUC7, MYOC, NAMPT, NCAM1, NDP, NGF, NID1, NID2, NLGN1, NLGN2, NLGN3, NMB, NMS, NMU, NODAL, NPB, NPFF, NPNT, NPPA, NPPB, NPPC, NPS, NPVF, NPW, NPY, NRG1, NRG2, NRG3, NRG4, NRTN, NTF3, NTF4, NTN1, NTN3, NTN4, NTNG1, NTNG2, NTS
NXPH1, NXPH2, NXPH3, OBP2A, OLFM2, OMG, ORM1, OSM, OSTN, OXT, PCSK9, PDAP1, PDGFA, PDGFB, PDGFC, PDGFD, PDYN, PENK, PF4, PGF, PIGF, PIP, PLA2G10, PLAT, PLAU, PLG, PLTP, PLXNA1, PMCH, PNOC, PODXL, PODXL2, POMC, PON2, PPBP, PPY, PRL, PRLH, PRND, PROC, PROK1, PROK2, PROS1, PRSS23, PSAP, PSEN1, PSPN, PTDSS1, PTGS2, PTH
PTH2, PTHLH, PTMA, PTN, PYY, QRFP, RAET1E, RARRES2, RBP3, RBP4, RELN, REN, RGMA, RGMB, RIMS1, RIMS2, RLN1, RLN2, RLN3, RNASE2, RPH3A, RPS19, RSPO1, RSPO2, RSPO3, RSPO4, RTN4, S100A8, S100A9, SAA1, SCGB1A1, SCGB3A1, SCGB3A2, SCT, SELPLG, SEMA3A, SEMA3B, SEMA3C, SEMA3D, SEMA3E, SEMA3F, SEMA3G, SEMA4A, SEMA4B, SEMA4C, SEMA4D, SEMA4F, SEMA4G, SEMA5A, SEMA6A
SEMA6D, SEMA7A, SERPINA1, SERPINA7, SERPINC1, SERPINE1, SERPINE2, SERPING1, SFRP1, SFTPA1, SFTPA2, SHANK1, SHBG, SHH, SLIT1, SLIT2, SLIT3, SORBS1, SOST, SPINK1, SPINT1, SPP1, SST, SYTL3, TAC1, TAC3, TAC4, TCTN1, TF, TFPI, TG, TGFA, TGFB1, TGFB2, TGFB3, TGM2, THBS1, THBS2, THPO, TIMP1, TIMP2, TIMP3, TNC, TNF, TNFSF10, TNFSF11, TNFSF12, TNFSF13, TNFSF13B, TNFSF14
TNFSF15, TNFSF18, TNFSF4, TNFSF8, TNFSF9, TRH, TSHB, TSLP, UCN, UCN2, UCN3, ULBP2, UTS2, UTS2B, VASP, VCAM1, VCAN, VEGFA, VEGFB, VEGFC, VEGFD, VIM, VIP, VTN, VWF, WNT1, WNT11, WNT2, WNT3, WNT3A, WNT4, WNT5A, WNT7A, WNT7B, XCL1, XCL2, YARS1, ZG16B, ZP3